SLC23A1: innate immunity interactions
Curated in InnateDB. Organism: Homo sapiens.

- PLCG1 interacts with SLC23A1 (physical association). peptide array, PMID 17474147